Pathway figure: Wnt pathway: an important control mechanism in bone’s response to mechanical loading
Paper: The Wnt pathway: an important control mechanism in bone’s response to mechanical loading. Roy B. Choi, et al. Bone. ;153:116087-116087. PMC8478810, F2
Possible Homo sapiens genes, matched automatically to the figure's text: LRP4, LRP5, SOST, DKK1

Caption: Secreted Wnt signaling inhibitors antagonize Wnt signaling by binding Wnts (e.g., sFrp, Wif) or binding the Wnt receptors Lrp5/6 (Dkk1, Sost/sclerostin, and Sostdc1/Wise). Dkk1 is known to induce endocytosis of the Lrp receptors after binding with Kremen. Lrp4 mediates sclerostin binding to Lrp5.
